Curated chemical-gene interactions, Comparative Toxicogenomics Database
Organism: Homo sapiens

Interactions in context:
- the compound promotes the reaction [arsenite results in increased phosphorylation of AKT1 protein] (PMID 36343453)
- the compound inhibits the reaction [schisanhenol inhibits the reaction [1-Methyl-4-phenylpyridinium results in increased activity of CASP3 protein]] (PMID 34732784)
- the compound promotes the reaction [arsenite results in increased expression of and results in increased secretion of EGF protein] (PMID 36343453)
- the compound inhibits the reaction [schisanhenol inhibits the reaction [1-Methyl-4-phenylpyridinium results in increased expression of MAP3K5 protein]] (PMID 34732784)
- the compound promotes the reaction [arsenite results in increased phosphorylation of MAPK1 protein] (PMID 36343453)
- the compound promotes the reaction [arsenite results in increased phosphorylation of MAPK3 protein] (PMID 36343453)
- the compound promotes the reaction [arsenite results in increased phosphorylation of MAPK8 protein] (PMID 36343453)
- the compound promotes the reaction [arsenite results in increased expression of NFE2L2 protein] (PMID 36343453)
- the compound inhibits the reaction [schisanhenol inhibits the reaction [1-Methyl-4-phenylpyridinium results in increased expression of RELA protein]] (PMID 34732784)
- the compound promotes the reaction [arsenite results in increased phosphorylation of RELA protein] (PMID 36343453)
- the compound promotes the reaction [arsenite results in increased expression of and results in increased secretion of TGFA protein] (PMID 36343453)
- the compound inhibits the reaction [arsenite results in increased expression of TXN protein] (PMID 36343453)
- the compound inhibits the reaction [schisanhenol inhibits the reaction [1-Methyl-4-phenylpyridinium results in decreased expression of TXN protein]] (PMID 34732784)
- the compound results in decreased activity of and results in decreased expression of TXN protein (PMID 30396169)

Effects on cell and tissue processes:
- the compound inhibits the reaction [schisanhenol inhibits the reaction [1-Methyl-4-phenylpyridinium results in increased apoptotic process]], in Neurons, Cell Line, Tumor (PMID 34732784)
- the compound inhibits the reaction [schisanhenol inhibits the reaction [1-Methyl-4-phenylpyridinium results in decreased cellular metabolic process]], in Neurons, Cell Line, Tumor (PMID 34732784)
- the compound inhibits the reaction [schisanhenol inhibits the reaction [1-Methyl-4-phenylpyridinium results in increased DNA catabolic process, endonucleolytic]], in Neurons, Cell Line, Tumor (PMID 34732784)
- the compound results in increased negative regulation of cell migration, in Mammary Glands, Human, Cell Line, Tumor (PMID 30396169)
- the compound results in increased negative regulation of cell population proliferation, in Mammary Glands, Human, Cell Line, Tumor (PMID 30396169)
- the compound promotes the reaction [[arsenite results in increased reactive oxygen species metabolic process] which results in increased abundance of Reactive Oxygen Species], in Urothelium, Cell Line, Transformed, Intracellular Space (PMID 36343453)
- the compound inhibits the reaction [schisanhenol inhibits the reaction [1-Methyl-4-phenylpyridinium results in increased release of cytochrome c from mitochondria]], in Neurons, Cell Line, Tumor (PMID 34732784)
- the compound affects the reaction [arsenite results in increased stress granule assembly], in HeLa Cells (PMID 34390821)

Compound: 1-methylpropyl-2-imidazolyl disulfide (MeSH C412893)
